Organism: Homo sapiens

Receptors in cell-cell communication lists:
1. NECTIN3 (Nectin-3): listed by Baccin 2019 (via LIANA), CellChatDB v2, CellPhoneDB v5, ConnectomeDB2025, ICELLNET v2, NicheNet v1, NicheNet v2, OmniPath ligrecextra, connectomeDB2020; CADM signalling; cell-cell contact; Adhesion by CADM; adhesion-adhesion; plasma membrane ligand; inferred from the human pair; predicted; PMID 22703826, 17823505
2. [this ligand] (Cell adhesion molecule 1): listed by CellChatDB v2, CellPhoneDB v5, ConnectomeDB2025, ICELLNET v2, NicheNet v1, NicheNet v2, connectomeDB2020; CADM signalling; cell-cell contact; Adhesion by CADM; adhesion-adhesion; Cell adhesion; plasma membrane ligand; PMID 24503895, 12826663, 17250899, 22703826, 25268382, 30131958
3. CADM3 (Cell adhesion molecule 3): listed by Baccin 2019 (via LIANA), Cellinker (via LIANA), ConnectomeDB2025, ICELLNET v2, NicheNet v1, NicheNet v2, connectomeDB2020; Cell adhesion; plasma membrane ligand; predicted; PMID 15741237, 30131958
4. CRTAM (Cytotoxic and regulatory T-cell molecule): listed by Baccin 2019 (via LIANA), Cellinker (via LIANA), ConnectomeDB2025, ICELLNET v2, LIANA consensus, connectomeDB2020; Cell adhesion; plasma membrane ligand; PMID 15811952, 30131958
5. ERBB3 (Receptor tyrosine-protein kinase erbB-3): listed by Cellinker (via LIANA), NicheNet v2
6. CADM2 (Cell adhesion molecule 2): listed by ConnectomeDB2025; PMID 30131958
7. CADM4 (Cell adhesion molecule 4): listed by ConnectomeDB2025; PMID 30131958
8. DLG1 (MAGUK scaffold protein DLG1): listed by NicheNet v1; predicted
9. ITGB4 (Integrin beta-4): listed by NicheNet v1; predicted
10. PTPN13 (Tyrosine-protein phosphatase non-receptor type 13): listed by Cellinker (via LIANA)

Ligand: CADM1
Protein name: Cell adhesion molecule 1